iECBD_1354: tRNA Charging
Organism: Escherichia coli 'BL21-Gold(DE3)pLysS AG'
22 reactions and 24 genes.

1. Alanyl-tRNA synthetase, EC 6.1.1.7
   L-Alanine + ATP + TRNA(Ala) -> L-Alanyl-tRNA(Ala) + AMP + Diphosphate  (cytosol)
   Genes: ECBD_1028
   MetaNetX MNXR95701

2. Arginyl-tRNA synthetase, EC 6.1.1.19
   L-Arginine + ATP + TRNA(Arg) -> AMP + L-Arginyl-tRNA(Arg) + Diphosphate  (cytosol)
   Genes: ECBD_1762
   KEGG R03646; MetaNetX MNXR95950

3. Asparaginyl-tRNA synthetase, EC 6.1.1.22
   L-Asparagine + ATP + TRNA Asn -> AMP + L-Asparaginyl-tRNA(Asn) + Diphosphate  (cytosol)
   Genes: ECBD_2665
   KEGG R03648; MetaNetX MNXR96064

4. Aspartyl-tRNA synthetase, EC 6.1.1.12, 6.1.1.23
   L-Aspartate + ATP + TRNA(Asp) -> AMP + L-Aspartyl-tRNA(Asp) + Diphosphate  (cytosol)
   Genes: ECBD_1772
   KEGG R05577; MetaNetX MNXR96101

5. Cysteinyl-tRNA synthetase, EC 6.1.1.16, 6.1.1.15
   ATP + L-Cysteine + TRNA(Cys) -> AMP + L-Cysteinyl-tRNA(Cys) + Diphosphate  (cytosol)
   Genes: ECBD_3132
   KEGG R03650; MetaNetX MNXR97018

6. Glutaminyl-tRNA synthetase, EC 6.1.1.18
   ATP + L-Glutamine + TRNA(Gln) -> AMP + L-Glutaminyl-tRNA(Gln) + Diphosphate  (cytosol)
   Genes: ECBD_2981
   KEGG R03652; MetaNetX MNXR100257

7. Glycyl-tRNA synthetase, EC 6.1.1.14
   ATP + Glycine + TRNA(Gly) -> AMP + Glycyl-tRNA(Gly) + Diphosphate  (cytosol)
   Genes: ECBD_0176 and ECBD_0175
   KEGG R03654; MetaNetX MNXR100365

8. Histidyl-tRNA synthetase, EC 6.1.1.21
   ATP + L-Histidine + TRNA(His) -> AMP + L-Histidyl-tRNA(His) + Diphosphate  (cytosol)
   Genes: ECBD_1172
   KEGG R03655; MetaNetX MNXR100643

9. Isoleucyl-tRNA synthetase, EC 6.1.1.5
   ATP + L-Isoleucine + TRNA(Ile) -> AMP + L-Isoleucyl-tRNA(Ile) + Diphosphate  (cytosol)
   Genes: ECBD_3590
   KEGG R03656; MetaNetX MNXR100820

10. Leucyl-tRNA synthetase, EC 6.1.1.4
   ATP + L-Leucine + TRNA(Leu) -> AMP + L-Leucyl-tRNA(Leu) + Diphosphate  (cytosol)
   Genes: ECBD_3009
   KEGG R03657; MetaNetX MNXR101053

11. Lysyl-tRNA synthetase, EC 6.1.1.6
   ATP + L-Lysine + TRNA(Lys) -> AMP + L-Lysine-tRNA (Lys) + Diphosphate  (cytosol)
   Genes: ECBD_3901 or ECBD_0847
   KEGG R03658; MetaNetX MNXR101264

12. Methionyl-tRNA synthetase, EC 6.1.1.10
   ATP + L-Methionine + TRNA(Met) -> AMP + L-Methionyl-tRNA (Met) + Diphosphate  (cytosol)
   Genes: ECBD_1544
   KEGG R03659; MetaNetX MNXR101488

13. Methionyl-tRNA formyltransferase, EC 2.1.2.9
   10-Formyltetrahydrofolate + L-Methionyl-tRNA (Met) -> N-Formylmethionyl-tRNA + H+ + 5,6,7,8-Tetrahydrofolate  (cytosol)
   Genes: ECBD_0464
   KEGG R03940; MetaNetX MNXR99604

14. Phenylalanyl-tRNA synthetase, EC 6.1.1.20
   ATP + L-Phenylalanine + TRNA(Phe) -> AMP + L-Phenylalanyl-tRNA(Phe) + Diphosphate  (cytosol)
   Genes: ECBD_1932 and ECBD_1931
   KEGG R03660; MetaNetX MNXR102634

15. Prolyl-tRNA synthetase, EC 6.1.1.15
   ATP + L-Proline + TRNA(Pro) -> AMP + Diphosphate + L-Prolyl-tRNA(Pro)  (cytosol)
   Genes: ECBD_3424
   KEGG R03661; MetaNetX MNXR103208

16. Seryl-tRNA synthetase, EC 6.1.1.11
   ATP + L-Serine + TRNA(Ser) -> AMP + Diphosphate + L-Seryl-tRNA(Ser)  (cytosol)
   Genes: ECBD_2702
   KEGG R03662; MetaNetX MNXR104350

17. Seryl-tRNA synthetase (selenocystein), EC 6.1.1.11
   ATP + L-Serine + TRNA(SeCys) -> AMP + Diphosphate + L-Seryl-tRNA(Sec)  (cytosol)
   Genes: ECBD_2702
   MetaNetX MNXR104309

18. Selenocysteine synthase, EC 2.9.1.1
   Selenophosphate + L-Seryl-tRNA(Sec) -> H+ + Phosphate + L-Selenocysteinyl-tRNA(Sec)  (cytosol)
   Genes: ECBD_0139
   KEGG R08219; MetaNetX MNXR104314

19. Threonyl-tRNA synthetase, EC 6.1.1.3
   ATP + L-Threonine + TRNA(Thr) -> AMP + Diphosphate + L-Threonyl-tRNA(Thr)  (cytosol)
   Genes: ECBD_1926
   KEGG R03663; MetaNetX MNXR104848

20. Tryptophanyl-tRNA synthetase, EC 6.1.1.2
   ATP + TRNA(Trp) + L-Tryptophan -> AMP + Diphosphate + L-Tryptophanyl-tRNA(Trp)  (cytosol)
   Genes: ECBD_0363
   KEGG R03664; MetaNetX MNXR104948

21. Tyrosyl-tRNA synthetase, EC 6.1.1.1
   ATP + TRNA(Tyr) + L-Tyrosine -> AMP + Diphosphate + L-Tyrosyl-tRNA(Tyr)  (cytosol)
   Genes: ECBD_2006
   KEGG R02918; MetaNetX MNXR105001

22. Valyl-tRNA synthetase, EC 6.1.1.9
   ATP + TRNA(Val) + L-Valine -> AMP + Diphosphate + L-Valyl-tRNA(Val)  (cytosol)
   Genes: ECBD_3778
   KEGG R03665; MetaNetX MNXR105186

Genes: ECBD_1028, ECBD_1762, ECBD_2665, ECBD_1772, ECBD_3132, ECBD_0464, ECBD_2981, ECBD_0176, ECBD_0175, ECBD_1172, ECBD_3590, ECBD_3009, ECBD_3901, ECBD_0847, ECBD_1544, ECBD_1932, ECBD_1931, ECBD_3424, ECBD_0139, ECBD_2702, ECBD_1926, ECBD_0363, ECBD_2006, ECBD_3778